Pathway figure: Detailed schematic showing the newly hypothesized biosynthetic pathway from prephenate to bacilysin
Paper: Action and Timing of BacC and BacD in the Late Stages of Biosynthesis of the Dipeptide Antibiotic Bacilysin. Jared B. Parker, et al. Biochemistry. ;52(5):889-901. PMC3568925, F8

Caption: Detailed schematic showing the newly hypothesized biosynthetic pathway from prephenate to bacilysin. The identity of the epoxidase remains unknown and the proposed epoxyketo-acids have not yet been detected.
